Reaction: Phosphatidylglycerol + Diglucosyl-diacylglycerol <-> Diacylglycerol + Glycerophosphoglycoglycerolipid (SABIO-RK)